Data on one enzyme class from the literature (BRENDA)
Reaction: triacylglycerol + a 3beta-hydroxysteroid = diacylglycerol + a 3beta-hydroxysteroid ester

Natural substrates and products:
- the acyltransferase in Sinapis alba roots exhibits group specificity for natural sterols, which are 3beta-hydroxysterols containing a planar ring system and differing only in number or position of double bonds or in the structure of side chain; Sinapis alba [Zimowski 1981]

Substrates and products:
- enzyme has an absolute requirement for a beta-configuration of the hydroxyl group at C-3, rate of esterification is higher for sterols containing a planar ring system, triacylglycerols with unsaturated fatty acids are used more efficiently than fatty acids saturated with equal chain length, triacylglycerols with fatty acids C6-C22 can be used as acyl donors; Sinapis alba [Zimowski 1981]
- triacylglycerol + cholest-5-en-3beta-ol -> diacylglycerols + cholesteryl ester (triacylglycerol from olive oil); Sinapis alba [Zimowski 1981]
- trilinoleoylglycerol + cholest-5-en-3beta-ol -> dilinoleoylglycerol + cholesteryl linoleate; Sinapis alba [Zimowski 1981]
- trioleoylglycerol + cholest-5-en-3beta-ol -> dioleoylglycerol + cholesteryl oleate; Sinapis alba [Zimowski 1981]
- tripalmitoylglycerol + 24R-methylcholest-5-en-3beta-ol -> ? (i.e. campestero l); Sinapis alba [Zimowski 1981]
- tripalmitoylglycerol + 5alpha-androstan-3beta-ol -> ? (i.e. androstanol); Sinapis alba [Zimowski 1981]
- tripalmitoylglycerol + 5alpha-cholestan-3beta-ol -> ? (i.e. cholestanol, highest rate of esterification); Sinapis alba [Zimowski 1981]
- tripalmitoylglycerol + 5beta-cholestan-3beta-ol -> ? (i.e. coprostanol); Sinapis alba [Zimowski 1981]
- tripalmitoylglycerol + cholest-5-en-3beta-ol -> dipalmitoylglycerol + cholesteryl palmitate (i.e.cholesterol); Sinapis alba [Kalinowska 1984]
- tripalmitoylglycerol + stigmast-5-en-3beta-ol -> ? (i.e. sitosterol); Sinapis alba [Zimowski 1981]
- tripalmitoylglycerol + stigmasta-5,22-dien-3beta-ol -> ? (i.e. stigmasterol); Sinapis alba [Zimowski 1981]
- tristearoylglycerol + cholest-5-en-3beta-ol -> distearoylglycerol + cholesteryl stearate; Sinapis alba [Zimowski 1981]

Metals and ions:
- divalent metal ions have no stimulatory effect; Sinapis alba [Zimowski 1981]

Inhibitors (-):
- reagents containing free sulfhydryl groups e.g. DTT have no effect; Sinapis alba [Zimowski 1981]

Specific activity:
- specific activity in seedlings after various days of germination; Sinapis alba [Kalinowska 1984]

Localisation:
- cell membrane; Sinapis alba [Zimowski 1981]

Source tissue:
- cotyledon; Sinapis alba [Kalinowska 1984]
- root (of seedling); Sinapis alba [Zimowski 1981]
- seed (germinating); Sinapis alba [Kalinowska 1984]

Molecular weight:
- two peaks, one more than 100000 Da, the other 18000 Da: the fraction with higher molecular weight may consist of the aggregated form of the enzyme of 18000 Da; Sinapis alba [Zimowski 1981]
- 18000 Da (gel filtration); Sinapis alba [Zimowski 1981]

pH optimum:
- 5.8 (assay at); Sinapis alba [Kalinowska 1984, Zimowski 1981]

pH range:
- 5-6.8; Sinapis alba [Zimowski 1981]

Temperature optimum:
- 52 °C; Sinapis alba [Zimowski 1981]

Stability:
- purification has to be carried out at 0-4°C; Sinapis alba [Zimowski 1981]

Storage:
- 4°C, solubilized enzyme preparation, 24 h, 10% loss of activity; Sinapis alba [Zimowski 1981]

Purification:
- partial; Sinapis alba [Kalinowska 1984, Zimowski 1981]

Enzyme: EC 2.3.1.77: triacylglycerol-sterol O-acyltransferase.
Class: Transferases > Acyltransferases > Transferring groups other than aminoacyl groups
Synonyms: acyltransferase, triacylglycerol-sterol, triacylglycerol:sterol acyltransferase
Protein:
- white mustard; Sinapis alba [Kalinowska 1984, Zimowski 1981]

References:
[Kalinowska 1984] Kalinowska, M.; Wojciechowski, Z.A. Sterol conjugate interconversions during germination of white mustard (Sinapis alba) (1984), Phytochemistry, 23, 2485-2488.
[Zimowski 1981] Zimowski, J.; Wojciechowski, Z.A. Partial purification and specificity of triacylglycerol: sterol acyltransferase from Sinapsis alba (1981), Phytochemistry, 20, 1799-1803.